Gallamine Triethiodide
Gallus gallus, Comparative Toxicogenomics Database, MeSH D005703

Effects on cell and tissue processes:
- Gallamine Triethiodide inhibits the reaction [Cnidarian Venoms results in increased voluntary skeletal muscle contraction], in Neck Muscles (PMID 21319174)
